# Cytosolic isocitrate dehydrogenase [NADP] (CICDH, UniProt Q9SRZ6)

Organism: Arabidopsis thaliana
EC: 1.1.1.42

## Reactions catalysed
Isocitric acid + NADP => Carbon dioxide + NADPH + Oxoglutaric acid

## Function
May supply 2-oxoglutarate for amino acid biosynthesis and ammonia assimilation via the glutamine synthetase/glutamate synthase (GS/GOGAT) pathway. May be involved in the production of NADPH to promote redox signaling or homeostasis in response to oxidative stress.